Organism: Enterobacteriales
Source: RegPrecise 3
Regulator type: RNA regulatory element
Genomes: Salmonella typhimurium LT2 (1 genes); Yersinia pestis KIM (1 genes); Erwinia carotovora subsp. atroseptica SCRI1043 (1 genes); Photorhabdus luminescens subsp. laumondii TTO1 (1 genes); Klebsiella pneumoniae subsp. pneumoniae MGH 78578 (1 genes); Citrobacter koseri ATCC BAA-895 (1 genes); Serratia proteamaculans 568 (1 genes); Enterobacter sp. 638 (1 genes); Edwardsiella tarda EIB202 (1 genes); Escherichia coli str. K-12 substr. MG1655 (1 genes); Proteus mirabilis HI4320 (1 genes); Erwinia amylovora ATCC 49946 (1 genes)

Regulated gene orthologs, most conserved first:
- rpsO (SSU ribosomal protein S15p (S13e)): 12 of 12 genomes (STM3283, y0691, ECA0715, plu4526, KPN_03573, CKO_04564, Spro_0492, Ent638_3602, ETAE_0408, b3165, PMI3421, EAM_3068)

Regulog: S15 - Enterobacteriales
Biological process: Ribosome biogenesis
Regulator family: RF00114
